Pathway: tetrahydrobiopterin biosynthesis
Organism: Leishmania tarentolae (Sauroleishmania tarentolae)

Class: Cofactor biosynthesis

Sub-pathway: tetrahydrobiopterin from biopterin
Step 1 of 1: Pteridine reductase 1, gene PTR1, UniProt P42556, EC 1.5.1.33
  (6R)-L-erythro-5,6,7,8-tetrahydrobiopterin + 2 NADP(+) = L-erythro-biopterin + 2 NADPH + 2 H(+) [RHEA:19509]
  Function: Exhibits a NADPH-dependent biopterin reductase activity. Has good activity with folate and significant activity with dihydrofolate and dihydrobiopterin, but not with quinonoid dihydrobiopterin. Confers resistance to methotrexate (MTX).
